# Signaling by Acetylcholine
Organism: Homo sapiens
Source: CellPhoneDB v5

Ligand -> receptor pairs (+ joins subunits):
- Acetylcholine (made or released through CHAT) -> CHRNA2+CHRNB3 (ligand-receptor)
- Acetylcholine (made or released through CHAT) -> CHRNA3+CHRNB2+CHRNA5 (ligand-receptor)
- Acetylcholine (made or released through CHAT) -> CHRNA3+CHRNB4+CHRNA5 (ligand-receptor)
- Acetylcholine (made or released through CHAT) -> CHRNA4+CHRNB2 (ligand-receptor)
- Acetylcholine (made or released through CHAT) -> CHRNA6+CHRNA4+CHRNB3 (ligand-receptor)
- Acetylcholine (made or released through CHAT) -> CHRNA6+CHRNB3+CHRNB4 (ligand-receptor)
- Acetylcholine (made or released through CHAT) -> CHRNA1 (ligand-receptor)
- Acetylcholine (made or released through CHAT) -> CHRM2 (ligand-receptor)
- Acetylcholine (made or released through CHAT) -> CHRM4 (ligand-receptor)
- Acetylcholine (made or released through CHAT) -> CHRM5 (ligand-receptor)
- Acetylcholine (made or released through CHAT) -> CHRM1 (ligand-receptor)
- Acetylcholine (made or released through CHAT) -> CHRM3 (ligand-receptor)
- Acetylcholine (made or released through CHAT) -> CHRNA7 (ligand-receptor)

Ligand-side genes: CHAT (Choline O-acetyltransferase)
Receptor genes: CHRM1 (Muscarinic acetylcholine receptor M1); CHRM2 (Muscarinic acetylcholine receptor M2); CHRM3 (Muscarinic acetylcholine receptor M3); CHRM4 (Muscarinic acetylcholine receptor M4); CHRM5 (Muscarinic acetylcholine receptor M5); CHRNA1 (Acetylcholine receptor subunit alpha); CHRNA2 (Neuronal acetylcholine receptor subunit alpha-2); CHRNA3 (Neuronal acetylcholine receptor subunit alpha-3); CHRNA4 (Neuronal acetylcholine receptor subunit alpha-4); CHRNA5 (Neuronal acetylcholine receptor subunit alpha-5); CHRNA6 (Neuronal acetylcholine receptor subunit alpha-6); CHRNA7 (Neuronal acetylcholine receptor subunit alpha-7); CHRNB2 (Neuronal acetylcholine receptor subunit beta-2); CHRNB3 (Neuronal acetylcholine receptor subunit beta-3); CHRNB4 (Neuronal acetylcholine receptor subunit beta-4)